6-Hydroxyallocryptopine
KEGG compound C23232

Pathways
  Isoquinoline alkaloid biosynthesis (map00950)
  Biosynthesis of secondary metabolites (map01110)
